EC 3.5.1.47: N-acetyldiaminopimelate deacetylase

Reaction catalysed:
- N-acetyl-(2S,6S)-2,6-diaminopimelate + H2O = (2S,6S)-2,6-diaminopimelate + acetate
Comments:
- Formerly EC 3.1.1.62.
Class: Hydrolases (EC 3.-.-.-) > Acting on carbon-nitrogen bonds, other than peptide bonds (EC 3.5.-.-) > In linear amides (EC 3.5.1.-)
Rhea reactions: N-acetyl-(2S,6S)-2,6-diaminopimelate + H2O = (2S,6S)-2,6-diaminopimelate + acetate (RHEA:20405)
Pathways recorded on its proteins:
- Amino-acid biosynthesis; L-lysine biosynthesis via DAP pathway; LL-2,6-diaminopimelate from (S)-tetrahydrodipicolinate (acetylase route) (74)

Swiss-Prot proteins (74 in 74 organisms):
- Anoxybacillus flavithermus (strain DSM 21510 / WK1): Aflv_1903 (B7GIC0)
- Bacillus anthracis: BA_4193 (Q81MQ3)
- Bacillus anthracis (strain A0248): BAA_4215 (C3P6Y7)
- Bacillus anthracis (strain CDC 684 / NRRL 3495): BAMEG_4233 (C3LI46)
- Bacillus cereus (strain 03BB102): BCA_4085 (C1EPZ4)
- Bacillus cereus (strain AH187): BCAH187_A4100 (B7HMV1)
- Bacillus cereus (strain AH820): BCAH820_3995 (B7JKV4)
- Bacillus cereus (strain ATCC 10987 / NRS 248): BCE_4029 (Q731Y6)
- Bacillus cereus (strain ATCC 14579 / DSM 31 / CCUG 7414 / JCM 2152 / NBRC 15305 / NCIMB 9373 / NCTC 2599 / NRRL B-3711): BC_3980 (Q819J6)
- Bacillus cereus (strain B4264): BCB4264_A4083 (B7H6W7)
- Bacillus cereus (strain G9842): BCG9842_B1157 (B7IVL7)
- Bacillus cereus (strain Q1): BCQ_3769 (B9IW60)
- Bacillus cereus (strain ZK / E33L): BCE33L3738 (Q635U8)
- Bacillus cytotoxicus (strain DSM 22905 / CIP 110041 / 391-98 / NVH 391-98): Bcer98_2682 (A7GS08)
- Bacillus licheniformis (strain ATCC 14580 / DSM 13 / JCM 2505 / CCUG 7422 / NBRC 12200 / NCIMB 9375 / NCTC 10341 / NRRL NRS-1264 / Gibson 46): BLi01633 (Q65K84)
- Bacillus mycoides (strain KBAB4) (Bacillus weihenstephanensis): BcerKBAB4_3807 (A9VUE2)
- Bacillus pumilus (strain SAFR-032): BPUM_1316 (A8FCN2)
- Bacillus subtilis (strain 168): ykuR (O34916)
- Bacillus thuringiensis (strain Al Hakam): BALH_3602 (A0RHZ2)
- Bacillus thuringiensis subsp. konkukian (strain 97-27): BT9727_3722 (Q6HEI5)
- Bacillus velezensis (strain DSM 23117 / BGSC 10A6 / LMG 26770 / FZB42) (Bacillus amyloliquefaciens subsp. plantarum): RBAM_013960 (A7Z433)
- Brevibacillus brevis (strain 47 / JCM 6285 / NBRC 100599): BBR47_39090 (C0ZGH7)
- Enterococcus faecalis (strain ATCC 700802 / V583): EF_1134 (Q836H7)
- Exiguobacterium artemiae (strain DSM 17290 / CCUG 55495 / CIP 109462 / JCM 13490 / 255-15) (Exiguobacterium sibiricum): Exig_2019 (B1YJ90)
- Geobacillus kaustophilus (strain HTA426): GK1050 (Q5L145)
- Geobacillus sp. (strain WCH70): GWCH70_0945 (C5D827)
- Geobacillus thermodenitrificans (strain NG80-2): GTNG_0912 (A4ILT6)
- Halalkalibacterium halodurans (strain ATCC BAA-125 / DSM 18197 / FERM 7344 / JCM 9153 / C-125) (Bacillus halodurans): BH2668 (Q9K9H9)
- Lacticaseibacillus casei (strain BL23) (Lactobacillus casei): LCABL_00980 (B3W7E6)
- Lacticaseibacillus paracasei (strain ATCC 334 / BCRC 17002 / CCUG 31169 / CIP 107868 / KCTC 3260 / NRRL B-441) (Lactobacillus paracasei): LSEI_0096 (Q03CW2)
- Lactiplantibacillus plantarum (strain ATCC BAA-793 / NCIMB 8826 / WCFS1) (Lactobacillus plantarum): lp_2263 (Q88V24)
- Lactobacillus acidophilus (strain ATCC 700396 / NCK56 / N2 / NCFM): LBA0853 (Q5FKR0)
- Lactobacillus helveticus (strain DPC 4571): lhv_0907 (A8YUT2)
- Lactococcus lactis subsp. cremoris (strain MG1363): llmg_0292 (A2RI06)
- Lactococcus lactis subsp. cremoris (strain SK11): LACR_0294 (Q032G8)
- Lactococcus lactis subsp. lactis (strain IL1403) (Streptococcus lactis): yciA (Q9CIS4)
- Leuconostoc citreum (strain KM20): LCK_01154 (B1MZM9)
- Leuconostoc mesenteroides subsp. mesenteroides (strain ATCC 8293 / DSM 20343 / BCRC 11652 / CCM 1803 / JCM 6124 / NCDO 523 / NBRC 100496 / NCIMB 8023 / NCTC 12954 / NRRL B-1118 / 37Y): LEUM_0669 (Q03YE3)
- Ligilactobacillus salivarius (strain UCC118) (Lactobacillus salivarius): LSL_0469 (Q1WUQ7)
- Limosilactobacillus fermentum (strain NBRC 3956 / LMG 18251) (Lactobacillus fermentum): LAF_0856 (B2GC10)
- Limosilactobacillus reuteri (strain DSM 20016) (Lactobacillus reuteri): Lreu_0614 (A5VJ57)
- Limosilactobacillus reuteri subsp. reuteri (strain JCM 1112) (Lactobacillus reuteri): LAR_0594 (B2G6M8)
- Listeria innocua serovar 6a (strain ATCC BAA-680 / CLIP 11262): lin1011 (Q92D10)
- Listeria ivanovii: Q6LAN3
- Listeria monocytogenes serotype 4a (strain HCC23): LMHCC_1609 (B8DEC3)
- Listeria monocytogenes serotype 4b (strain CLIP80459): Lm4b_01032 (C1L1T3)
- Listeria monocytogenes serotype 4b (strain F2365): LMOf2365_1033 (Q721F4)
- Listeria monocytogenes serovar 1/2a (strain ATCC BAA-679 / EGD-e): lmo1012 (Q8Y8A0)
- Listeria welshimeri serovar 6b (strain ATCC 35897 / DSM 20650 / CCUG 15529 / CIP 8149 / NCTC 11857 / SLCC 5334 / V8): lwe0996 (A0AHD2)
- Oceanobacillus iheyensis (strain DSM 14371 / CIP 107618 / JCM 11309 / KCTC 3954 / HTE831): OB1403 (Q8ERA3)
- Oenococcus oeni (strain ATCC BAA-331 / PSU-1): OEOE_0773 (Q04FS2)
- Pediococcus pentosaceus (strain ATCC 25745 / CCUG 21536 / LMG 10740 / 183-1w): PEPE_0134 (Q03HT1)
- Priestia megaterium (strain ATCC 12872 / QMB1551) (Bacillus megaterium): BMQ_1331 (D5E0A1)
- Shouchella clausii (strain KSM-K16) (Alkalihalobacillus clausii): ABC2431 (Q5WF94)
- Streptococcus gordonii (strain Challis / ATCC 35105 / BCRC 15272 / CH1 / DL1 / V288): SGO_0159 (A8AUM0)
- Streptococcus mutans serotype c (strain ATCC 700610 / UA159): SMU_318 (Q8DVY6)
- Streptococcus pneumoniae (strain 70585): SP70585_2202 (C1CAS3)
- Streptococcus pneumoniae (strain ATCC 700669 / Spain 23F-1): SPN23F21200 (B8ZPL8)
- Streptococcus pneumoniae (strain ATCC BAA-255 / R6): spr1906 (Q8DN55)
- Streptococcus pneumoniae (strain CGSP14): SPCG_2061 (B2IN14)
- Streptococcus pneumoniae (strain Hungary19A-6): SPH_2284 (B1I9G2)
- Streptococcus pneumoniae (strain JJA): SPJ_2116 (C1CH24)
- Streptococcus pneumoniae (strain P1031): SPP_2151 (C1CN42)
- Streptococcus pneumoniae (strain Taiwan19F-14): SPT_2105 (C1CTZ9)
- Streptococcus pneumoniae serotype 19F (strain G54): SPG_2033 (B5E3A3)
- Streptococcus pneumoniae serotype 2 (strain D39 / NCTC 7466): SPD_1922 (Q04I78)
- Streptococcus pneumoniae serotype 4 (strain ATCC BAA-334 / TIGR4): SP_2096 (Q97NE7)
- Streptococcus sanguinis (strain SK36): SSA_2173 (A3CQT4)
- Streptococcus suis (strain 05ZYH33): SSU05_2044 (A4VY21)
- Streptococcus suis (strain 98HAH33): SSU98_2045 (A4W4B4)
- Streptococcus thermophilus (strain ATCC BAA-250 / LMG 18311): stu1838 (Q5M2I5)
- Streptococcus thermophilus (strain ATCC BAA-491 / LMD-9): STER_1813 (Q03IN1)
- Streptococcus thermophilus (strain CNRZ 1066): str1838 (Q5LXY3)
- Streptococcus uberis (strain ATCC BAA-854 / 0140J): SUB1698 (B9DVY6)
